Organism: Homo sapiens
Source: CORUM
Cell line: HEK293 cell
Purification: cross-linking study
Reference: PMID 26858303

Subunits (2):
- CNTFR (ciliary neurotrophic factor receptor): Ciliary neurotrophic factor receptor subunit alpha
- SORL1 (sortilin related receptor 1): Sortilin-related receptor

Complex: CNTFR-SORL1 complex
Synonyms: CNTFRalpha-SorLA complex
Functions: cytokine-mediated signaling pathway
Disease: Mutations in CLC or CLF-1 cause a series of similar manifestations known as Sohar-Crisponi or cold-induced sweating syndrome.
